Pyridoxal 5'-phosphate salvage in Serratia proteamaculans (strain 568)

Class: Cofactor metabolism

Sub-pathway: pyridoxal 5'-phosphate from pyridoxamine 5'-phosphate
Step 1 of 1: Pyridoxine/pyridoxamine 5'-phosphate oxidase, gene pdxH (Spro_2218), UniProt A8GDX9, EC 1.4.3.5
  pyridoxamine 5'-phosphate + O2 + H2O = pyridoxal 5'-phosphate + H2O2 + NH4(+) [RHEA:15817]
  pyridoxine 5'-phosphate + O2 = pyridoxal 5'-phosphate + H2O2 [RHEA:15149]
  Cofactors: FMN
  Evidence for the pathway: by sequence model

Sub-pathway: pyridoxal 5'-phosphate from pyridoxine 5'-phosphate
Step 1 of 1: Pyridoxine/pyridoxamine 5'-phosphate oxidase, gene pdxH (Spro_2218), UniProt A8GDX9, EC 1.4.3.5
  pyridoxamine 5'-phosphate + O2 + H2O = pyridoxal 5'-phosphate + H2O2 + NH4(+) [RHEA:15817]
  pyridoxine 5'-phosphate + O2 = pyridoxal 5'-phosphate + H2O2 [RHEA:15149]
  Cofactors: FMN
  Evidence for the pathway: by sequence model
